MNXR175857: RXN-10879.c

Reaction: adenosine 3',5'-bisphosphate + 24-Epicathasterone-Sulfates = 3'-phosphoadenylyl sulfate + 24-epicathasterone
Not balanced or not checked.
Compounds:
- adenosine 3',5'-bisphosphate (MNXM1103458; chebi:58343), C10H11N5O10P2, charge -4, SMILES NC1=NC=NC2=C1N=CN2[C@@H]1O[C@H](COP(=O)([O-])[O-])[C@@H](OP(=O)([O-])[O-])[C@H]1O
- 24-Epicathasterone-Sulfates (MNXM14427; seedM:cpd21978), C28H46O3*2, charge 0, SMILES [*]O[C@H]1CC[C@@]2(C)[C@H](C1)C(=O)C[C@@H]1[C@@H]2CC[C@]2(C)[C@@H]([C@H](C)[C@H](C[C@H](C)C(C)C)O[*])CC[C@@H]12
- 3'-phosphoadenylyl sulfate (MNXM1104555; chebi:58339), C10H11N5O13P2S, charge -4, SMILES NC1=NC=NC2=C1N=CN2[C@@H]1O[C@H](COP(=O)([O-])OS(=O)(=O)[O-])[C@@H](OP(=O)([O-])[O-])[C@H]1O
- 24-epicathasterone (MNXM819803; metacycM:CPD-11837), C28H48O3, charge 0, SMILES CC(C)[C@@H](C)C[C@H](O)[C@@H](C)[C@H]1CC[C@H]2[C@@H]3CC(=O)[C@H]4C[C@@H](O)CC[C@]4(C)[C@H]3CC[C@]12C

The same reaction in each source database:
- ModelSEED rxn21177 (RXN-10879.c): 3-phosphoadenylylsulfate + 24-epicathasterone = Adenosine 3-5-bisphosphate + 24-Epicathasterone-Sulfates
